MNXR179807: R_zeta_Carotene__hydrogen_donor_oxygen_oxidoreductase

Reaction: H2 + all-trans-neurosporene = all-trans-zeta-carotene
Mass and charge balanced.
Compounds:
- H2 (MNXM1108018; chebi:18276), H2, charge 0, SMILES [H][H]
- all-trans-neurosporene (MNXM1370532; chebi:16833), C40H58, charge 0, SMILES CC(C)=CCC/C(C)=C/C=C/C(C)=C/C=C/C(C)=C/C=C/C=C(C)/C=C/C=C(\C)CC/C=C(\C)CCC=C(C)C
- all-trans-zeta-carotene (MNXM726184; chebi:28068), C40H60, charge 0, SMILES CC(C)=CCC/C(C)=C/CC/C(C)=C/C=C/C(C)=C/C=C/C=C(C)/C=C/C=C(\C)CC/C=C(\C)CCC=C(C)C

The same reaction in each source database:
- ModelSEED rxn31452 (R_zeta_Carotene__hydrogen_donor_oxygen_oxidoreductase; R_R04798_c; R_zeta_Carotene_hydrogen_donor_oxygen_oxidoreductase): zeta-Carotene = Neurosporene + H2
